MNXR165550: phosphatidylinositol 3-kinase

Reaction: a 1,2-diacyl-sn-glycero-3-phospho-(1D-myo-inositol-3-phosphate) (MNXM1364134) + H(+) (MNXM1) + ADP (MNXM40333) = a 1,2-diacyl-sn-glycero-3-phospho-(1D-myo-inositol) (MNXM1364165) + ATP (MNXM3)
Mass and charge balanced.
EC numbers: 2.7.1.137 (phosphatidylinositol 3-kinase)

The same reaction in each source database:
- Rhea 12709: a 1,2-diacyl-sn-glycero-3-phospho-(1D-myo-inositol) + ATP = a 1,2-diacyl-sn-glycero-3-phospho-(1D-myo-inositol-3-phosphate) + ADP + H(+)
